4-(1,2-Epoxyethyl)-8,9-epoxy-enediyne
KEGG compound C11445

Properties:
- Formula: C14H8O2
- Exact mass: 208.0524
- Mol weight: 208.2121

Cross-references:
- PubChem: 13617
- ChEBI: 1760
- NIKKAJI: J2.774.456G
